Apg12p/Apg5p/Apg16 multimeric complex
Organism: Saccharomyces cerevisiae S288C
Source: CYC2008 curated catalogue

Subunits:
- ATG12
- ATG16
- ATG5

Method: Co-purification
References: PMID 11897782